Organism: Xanthomonas citri pv. citri (strain 306)

Sub-pathway: formate from formaldehyde (glutathione route)
Step 1 of 3: Glutathione-dependent formaldehyde-activating enzyme, gene gfa (XAC0735), UniProt Q8PPF1, EC 4.4.1.22
  S-(hydroxymethyl)glutathione = glutathione + formaldehyde [RHEA:22488]
  Cofactors: Zn(2+)
  Evidence for the pathway: by sequence model

Pathway: formaldehyde degradation (one-carbon metabolism) in Xanthomonas citri pv. citri (strain 306).
